GGT1 (gamma-glutamyltransferase 1)
Signalling relations curated in SPIKE. Organism: Homo sapiens.

- Interacts with: NAMPT (Y2H) [PMID 18486613]